T-cell surface glycoprotein CD3

Organism: Homo sapiens

Subunits:
T-cell surface glycoprotein CD3 zeta chain (CD247, UniProt P20963). Probable role in assembly and expression of the TCR complex as well as signal transduction upon antigen triggering.
T-cell surface glycoprotein CD3 gamma chain (CD3G, UniProt P09693). Part of the TCR-CD3 complex present on T-lymphocyte cell surface that plays an essential role in adaptive immune response. When antigen presenting cells (APCs) activate T-cell receptor (TCR), TCR-mediated signals are transmitted across the cell membrane by the CD3 chains CD3D, CD3E, CD3G and CD3Z. All CD3 chains contain immunoreceptor tyrosine-based activation motifs (ITAMs) in their cytoplasmic domain. Upon TCR engagement, these motifs become phosphorylated by Src family protein tyrosine kinases LCK and FYN, resulting in the activation of downstream signaling pathways (PubMed:2470098). In addition to this role of signal transduction in T-cell activation, CD3G plays an essential role in the dynamic regulation of TCR expression at the cell surface (PubMed:8187769). Indeed, constitutive TCR cycling is dependent on the di-leucine-based (diL) receptor-sorting motif present in CD3G.
T-cell surface glycoprotein CD3 delta chain (CD3D, UniProt P04234). Part of the TCR-CD3 complex present on T-lymphocyte cell surface that plays an essential role in adaptive immune response. When antigen presenting cells (APCs) activate T-cell receptor (TCR), TCR-mediated signals are transmitted across the cell membrane by the CD3 chains CD3D, CD3E, CD3G and CD3Z. All CD3 chains contain immunoreceptor tyrosine-based activation motifs (ITAMs) in their cytoplasmic domain. Upon TCR engagement, these motifs become phosphorylated by Src family protein tyrosine kinases LCK and FYN, resulting in the activation of downstream signaling pathways (PubMed:2470098). In addition of this role of signal transduction in T-cell activation, CD3D plays an essential role in thymocyte differentiation. Indeed, participates in correct intracellular TCR-CD3 complex assembly and surface expression. In absence of a functional TCR-CD3 complex, thymocytes are unable to differentiate properly. Interacts with CD4 and CD8 and thus serves to establish a functional link between the TCR and coreceptors CD4 and CD8, which is needed for activation and positive selection of CD4 or CD8 T-cells(PubMed:12215456).
T-cell surface glycoprotein CD3 epsilon chain (CD3E, UniProt P07766). Part of the TCR-CD3 complex present on T-lymphocyte cell surface that plays an essential role in adaptive immune response. When antigen presenting cells (APCs) activate T-cell receptor (TCR), TCR-mediated signals are transmitted across the cell membrane by the CD3 chains CD3D, CD3E, CD3G and CD3Z. All CD3 chains contain immunoreceptor tyrosine-based activation motifs (ITAMs) in their cytoplasmic domain. Upon TCR engagement, these motifs become phosphorylated by Src family protein tyrosine kinases LCK and FYN, resulting in the activation of downstream signaling pathways (PubMed:2470098). In addition of this role of signal transduction in T-cell activation, CD3E plays an essential role in correct T-cell development. Initiates the TCR-CD3 complex assembly by forming the two heterodimers CD3D/CD3E and CD3G/CD3E. Participates also in internalization and cell surface down-regulation of TCR-CD3 complexes via endocytosis sequences present in CD3E cytosolic region (PubMed:10384095, PubMed:26507128).

Regulation:
[T cell receptor:T-cell surface glycoprotein CD3] activates (+) Tyrosine-protein kinase Lck
Antigen activates (+) [T cell receptor:T-cell surface glycoprotein CD3]
[T cell receptor:T-cell surface glycoprotein CD3] activates (+) Tyrosine-protein kinase ZAP-70
[T cell receptor:T-cell surface glycoprotein CD3] activates (+) Tyrosine-protein kinase Fyn without Mg